Dopamine biosynthetic pathway
Clinical Spectrum of Dopa-Responsive Dystonia and Related Disorders. Woong-Woo Lee, et al. Curr Neurol Neurosci Rep. 2014;14(7):461. PMC4061475, F1

Candidate Homo sapiens genes, from OCR of the figure and alias matching: GCH1, TH, PAH
